Organism: Homo sapiens
Category: Metabolic

## Description
Metabolites of Rocuronium are predicted with biotransformer.

## Proteins
Cytochrome P450 3A4 (CYP3A4, P08684)

## Compounds and other labels in the diagram
Liver; Rocuronium

## References
PMID 35536252

Pathway: Rocuronium Predicted Metabolism Pathway new (PW176131)